Increase, Glucocorticoid receptor activation
Key event 122, AOP-Wiki

Level of organisation: Molecular
Cell type: eukaryotic cell
Component: process glucocorticoid receptor activity (GO:0004883), object glucocorticoid receptor (PR:000011406), action increased
Upstream events: Increase, cortisone; Increase, Hepatic intracellular active glucocorticoids
Downstream events: Induction, IKB inhibitory protein; Reduced levels of BDNF; Decrease, Acyl-CoA dehydrogenases; Altered Cell Differentiation Signaling; Increase, Insulin resistance; Increase, De novo lipogenesis
Taxa (evidence): Vertebrates (high)
Life stages: All life stages (moderate)
Sex: Unspecific (high)

Part of:
- Glucocorticoid Receptor Activation Leading to Increased Disease Susceptibility (AOP 14, as molecular initiating event)
- Network of SSRIs (selective serotonin reuptake inhibitors) (AOP 214, as key event)
- Glucocorticoid Receptor activation leading to hepatic steatosis (AOP 318, as molecular initiating event)
- Glucocorticoid Receptor Agonism Leading to Impaired Fin Regeneration (AOP 334, as molecular initiating event)
- Glucocorticoid receptor (GR) activation during development leads to cognitive function (COG) decrease (AOP 581, as molecular initiating event)
- Increased 11β-Hydroxysteroid dehydrogenase type 1 activity leading to MASLD progression via insulin resistance-associated mitochondrial dysfunction (AOP 624, as key event)
- Increased 11β-Hydroxysteroid dehydrogenase type 1 activity leading to MASLD progression via insulin resistance-associated oxidative stress (AOP 625, as key event)
- Increased 11β-Hydroxysteroid dehydrogenase type 1 activity leading to MASLD progression via insulin resistance-associated endoplasmic reticulum stress (AOP 626, as key event)
- Increased 11β-Hydroxysteroid dehydrogenase type 1 activity leading to MASLD progression via lipogenesis-associated mitochondrial dysfunction (AOP 627, as key event)
- Increased 11β-Hydroxysteroid dehydrogenase type 1 activity leading to MASLD progression via lipogenesis-associated oxidative stress (AOP 628, as key event)
- Increased 11β-Hydroxysteroid dehydrogenase type 1 activity leading to MASLD progression via lipogenesis-associated endoplasmic reticulum stress (AOP 629, as key event)

How it works:
Site of action: The molecular site of action is the glucocorticoid receptor (GR), nuclear receptor part of a superfamily of highly conserved which bind to steroids, sterols, thyroid hormones, retinoids, and orphan receptors (Weikum et al., 2017). In humans, the formal gene name of this receptor is nuclear receptor subfamily 3, group C, member 1 – NR3C1 (Oakley & Cidlowski, 2013). More specifically, the GR agonism occurs through the interaction of a chemical (endogenous compounds such as cortisol, or an external stressor) with the ligand binding domain. In the absence of a ligand, the GR is transcriptionally inactive in the cytoplasm (Barnes, 1998).
Responses at the macromolecular level: Once bound to a hormonal ligand, the GR is translocated from the cytoplasm to the nucleus where the activated GR interacts with genomic glucocorticoid-response elements (GRE) and regulates transcription of associated genes. Interactions with double stranded DNA and transcription factors can cause both activation and repression of downstream genes via directly binding to a consensus site, binding to other transcription factors to form a heterodimer, or homodimerization prior to DNA binding (Oakley & Cidlowski, 2013).

How it is measured or detected:
Glucocorticoid receptor activation can be measured via bioanalytical tools such as in vitro bioassays where results are typically reported in Dexamethasone-equivalents (DEX-EQ) . However it should be noted that these assays have differences in sensitivity (Cole & Brooks, 2023).
In Vitro Assays Employed in Glucocorticoid Receptor Agonism Detection
Assay | Receptor Organism | Tissue | Citation
TOX21 GR BLA Agonist Ratio | Human | Cervix | Huang et al., 2011
GR CALUX | Human | Osteosarcoma | Been et al., 2021; Macikova et al., 2014; Schriks et al., 2010; Suzuki et al., 2015
Attagene GR TRANS | Human | Liver | Martin et al., 2010; Medvedev et al., 2018; Romanov et al., 2008
Attagene GRe CIS | Human | Liver | Martin et al., 2010; Medvedev et al., 2018; Romanov et al., 2008
CV1-hGR | Human | Kidney | Medlock Kakaley et al., 2019
GR-GeneBlazer | Human | Kidney | Jia et al., 2016
NovaScreen NR hGR | Human | N/A | Knudsen et al., 2011; Sipes et al., 2013
Trout GR1 | Trout | Kidney | Kugathas & Sumpter, 2011
Trout GR2 | Trout | Kidney | Kugathas & Sumpter, 2011
Indigo hGR | Human | N/A | Cavaillin et al., 2021; Cole et al., 2025
Indigo zfGR | Zebrafish | N/A | Cole et al., 2025
In addition to bioanalytical techniques, induction of GR-regulated genes are also indicative of GR agonism in vivo (Cavallin et al., 2021; Cole et al., 2025; Garland et al., 2019).

Taxonomic applicability:
Taxonomic Applicability: The GR is present in almost every vertebrate cell (Weikum et al., 2017). The evolutionary conservation of GR activation across taxa was examined in silico through the employment of EPA’s Sequence Alignment to Predict Across Species Susceptibility (SeqAPASS) Tool, and 623 orthologs were identified confirming conservation in vertebrate species. Additionally, bioanalytical methods comparing zebrafish (Danio rerio) GR and human GR show conservation of ligand binding and receptor agonism when using dexamethasone and beclomethasone dipropionate. Lastly, the fathead minnow (Pimephales promelas) model has been employed to examine susceptibility to synthetic glucocorticoids in the following in vivo exposure to dexamethasone and beclomethasone dipropionate (Cole et al., 2025).
Through the processes of gene duplication and divergence, the GR and mineralocorticoid receptor (MR) evolved from a corticoid receptor in jawless fish. While only possessing one isoform of MR, teleost fish possess two isoforms of the GR and all three have affinity for endogenous cortisol (Baker et al., 2013). Conservation of susceptibility does not infer similarities in sensitivity which varies based on species, receptor isoform, and tissue (Aedo et al., 2023; Baker et al., 2013; Bury & Sturm, 2007; Gilmour, 2005; Jerez-Cepa et al., 2019; Small & Quiniou, 2018; Stolte et al., 2006)
Figure: Results from (A) Level 1 Sequence Alignment to Predict Cross-Species Susceptibility (SeqAPASS) comparing 1,631 protein sequences to zebrafish glucocorticoid receptor (zfGR). Analysis resulted in 782 ortholog candidates at a susceptibility cut-off of 20.55%. (B) Level 2 SeqAPASS analysis examining the ligand binding domain (LDB) of zfGR which resulted in 784 orthologs at a susceptibility cut-off of 34.47%.
Life Stage Applicability: This MIE is not life stage specific. However, the downstream transcriptional effects of GR agonism may vary based on life stage. (LaLone et al., 2012; Watanabe et al., 2016).
Sex Applicability: This MIE is not sex specific.

References:
Aedo, J. E., Zuloaga, R., Aravena-Canales, D., Molina, A., & Valdés, J. A. (2023). Role of glucocorticoid and mineralocorticoid receptors in rainbow trout (Oncorhynchus mykiss) skeletal muscle: A transcriptomic perspective of cortisol action. Frontiers in Physiology, 13, 1048008. https://doi.org/10.3389/fphys.2022.1048008
Baker, M. E., Funder, J. W., & Kattoula, S. R. (2013). Evolution of hormone selectivity in glucocorticoid and mineralocorticoid receptors. The Journal of Steroid Biochemistry and Molecular Biology, 137, 57–70.
Barnes, P. J. (1998). Anti-inflammatory actions of glucocorticoids: Molecular mechanisms. Clinical Science (London, England: 1979), 94(6), 557–572. https://doi.org/10.1042/cs0940557
Been, F., Pronk, T., Louisse, J., Houtman, C., van der Velden-Slootweg, T., van der Oost, R., & Dingemans, M. M. L. (2021). Development of a framework to derive effect-based trigger values to interpret CALUX data for drinking water quality. Water Research, 193. https://doi.org/10.1016/j.watres.2021.116859
Bury, N. R., & Sturm, A. (2007). Evolution of the corticosteroid receptor signalling pathway in fish. General and Comparative Endocrinology, 153(1), 47–56. https://doi.org/10.1016/j.ygcen.2007.03.009
Cavallin, J. E., Battaglin, W. A., Beihoffer, J., Blackwell, B. R., Bradley, P. M., Cole, A. R., Ekman, D. R., Hofer, R. N., Kinsey, J., Keteles, K., Weissinger, R., Winkelman, D. L., & Villeneuve, D. L. (2021). Effects-Based Monitoring of Bioactive Chemicals Discharged to the Colorado River before and after a Municipal Wastewater Treatment Plant Replacement. Environmental Science & Technology, 55(2), 974–984. https://doi.org/10.1021/acs.est.0c05269
Cole, A. R., & Brooks, B. W. (2023). Comparative Endpoint Sensitivity of Bioanalytical Tools for Glucocorticoid Receptor Agonism Surveillance in Aquatic Matrices. ACS ES&T Water, 3(9), 3082–3092. https://doi.org/10.1021/acsestwater.3c00253
Cole, A. R., Blackwell, B. R., Cavallin, J. E., Collins, J. E., Kittelson, A. R., Shmaitelly, Y. M., Langan, L. M., Villenueve, D. L., & Brooks, B. W. (2025). Comparative Glucocorticoid Receptor Agonism: In Silico, In Vitro, and In Vivo and Identification of Potential Biomarkers for Synthetic Glucocorticoid Exposure. Environmental Toxicology and Chemistry, vgae041. https://doi.org/10.1093/etojnl/vgae041
Garland, M. A., Sengupta, S., Mathew, L. K., Truong, L., de Jong, E., Piersma, A. H., La Du, J., & Tanguay, R. L. (2019). Glucocorticoid receptor-dependent induction of cripto-1 (one-eyed pinhead) inhibits zebrafish caudal fin regeneration. Toxicology Reports, 6, 529–537. https://doi.org/10.1016/j.toxrep.2019.05.013
Gilmour, K. M. (2005). Mineralocorticoid receptors and hormones: Fishing for answers. Endocrinology, 146(1), 44–46.
Huang, R., Xia, M., Cho, M.-H., Sakamuru, S., Shinn, P., Houck, K. A., Dix, D. J., Judson, R. S., Witt, K. L., Kavlock, R. J., Tice, R. R., & Austin, C. P. (2011). Chemical Genomics Profiling of Environmental Chemical Modulation of Human Nuclear Receptors. Environmental Health Perspectives, 119(8), 1142–1148. https://doi.org/10.1289/ehp.1002952
Jerez-Cepa, I., Gorissen, M., Mancera, J. M., & Ruiz-Jarabo, I. (2019). What can we learn from glucocorticoid administration in fish? Effects of cortisol and dexamethasone on intermediary metabolism of gilthead seabream (Sparus aurata L.). Comparative Biochemistry and Physiology Part A: Molecular & Integrative Physiology, 231, 1–10. https://doi.org/10.1016/j.cbpa.2019.01.010
Jia, A., Wu, S., Daniels, K. D., & Snyder, S. A. (2016). Balancing the Budget: Accounting for Glucocorticoid Bioactivity and Fate during Water Treatment. Environmental Science & Technology, 50(6), 2870–2880. https://doi.org/10.1021/acs.est.5b04893
Knudsen, T. B., Houck, K. A., Sipes, N. S., Singh, A. V., Judson, R. S., Martin, M. T., Weissman, A., Kleinstreuer, N. C., Mortensen, H. M., Reif, D. M., Rabinowitz, J. R., Setzer, R. W., Richard, A. M., Dix, D. J., & Kavlock, R. J. (2011). Activity profiles of 309 ToxCastTM chemicals evaluated across 292 biochemical targets. Toxicology, 282(1), 1–15. https://doi.org/10.1016/j.tox.2010.12.010
Kugathas, S., & Sumpter, J. P. (2011). Synthetic Glucocorticoids in the Environment: First Results on Their Potential Impacts on Fish. Environmental Science & Technology, 45(6), 2377–2383. https://doi.org/10.1021/es104105e
LaLone, C. A., Villeneuve, D. L., Olmstead, A. W., Medlock, E. K., Kahl, M. D., Jensen, K. M., Durhan, E. J., Makynen, E. A., Blanksma, C. A., Cavallin, J. E., Thomas, L. M., Seidl, S. M., Skolness, S. Y., Wehmas, L. C., Johnson, R. D., & Ankley, G. T. (2012). Effects of a glucocorticoid receptor agonist, dexamethasone, on fathead minnow reproduction, growth, and development. Environmental Toxicology and Chemistry, 31(3), 611–622. https://doi.org/10.1002/etc.1729
Macikova, P., Groh, K. J., Ammann, A. A., Schirmer, K., & Suter, M. J.-F. (2014). Endocrine Disrupting Compounds Affecting Corticosteroid Signaling Pathways in Czech and Swiss Waters: Potential Impact on Fish. Environmental Science & Technology, 48(21), 12902–12911. https://doi.org/10.1021/es502711c
Martin, M. T., Dix, D. J., Judson, R. S., Kavlock, R. J., Reif, D. M., Richard, A. M., Rotroff, D. M., Romanov, S., Medvedev, A., Poltoratskaya, N., Gambarian, M., Moeser, M., Makarov, S. S., & Houck, K. A. (2010). Impact of Environmental Chemicals on Key Transcription Regulators and Correlation to Toxicity End Points within EPA’s ToxCast Program. Chemical Research in Toxicology, 23(3), 578–590. https://doi.org/10.1021/tx900325g
Medlock Kakaley, E., Cardon, M. C., Gray, L. E., Hartig, P. C., & Wilson, V. S. (2019). Generalized Concentration Addition Model Predicts Glucocorticoid Activity Bioassay Responses to Environmentally Detected Receptor-Ligand Mixtures. Toxicological Sciences, 168(1), 252–263. https://doi.org/10.1093/toxsci/kfy290
Medvedev, A., Moeser, M., Medvedeva, L., Martsen, E., Granick, A., Raines, L., Zeng, M., Makarov, S., Houck, K. A., & Makarov, S. S. (2018). Evaluating biological activity of compounds by transcription factor activity profiling. Science Advances, 4(9), eaar4666. https://doi.org/10.1126/sciadv.aar4666
Oakley, R. H., & Cidlowski, J. A. (2013). The Biology of the Glucocorticoid Receptor: New Signaling Mechanisms in Health and Disease. The Journal of Allergy and Clinical Immunology, 132(5), 1033–1044. https://doi.org/10.1016/j.jaci.2013.09.007
Romanov, S., Medvedev, A., Gambarian, M., Poltoratskaya, N., Moeser, M., Medvedeva, L., Gambarian, M., Diatchenko, L., & Makarov, S. (2008). Homogeneous reporter system enables quantitative functional assessment of multiple transcription factors. Nature Methods, 5(3), 253–260. https://doi.org/10.1038/nmeth.1186
Schriks, M., van Leerdam, J. A., van der Linden, S. C., van der Burg, B., van Wezel, A. P., & de Voogt, P. (2010). High-Resolution Mass Spectrometric Identification and Quantification of Glucocorticoid Compounds in Various Wastewaters in The Netherlands. Environmental Science & Technology, 44(12), 4766–4774. https://doi.org/10.1021/es100013x
Sipes, N. S., Martin, M. T., Kothiya, P., Reif, D. M., Judson, R. S., Richard, A. M., Houck, K. A., Dix, D. J., Kavlock, R. J., & Knudsen, T. B. (2013). Profiling 976 ToxCast Chemicals across 331 Enzymatic and Receptor Signaling Assays. Chemical Research in Toxicology, 26(6), 878–895. https://doi.org/10.1021/tx400021f
Small, B. C., & Quiniou, S. M. A. (2018). Characterization of two channel catfish, Ictalurus punctatus, glucocorticoid receptors and expression following an acute stressor. Comparative Biochemistry and Physiology Part A: Molecular & Integrative Physiology, 216, 42–51. https://doi.org/10.1016/j.cbpa.2017.11.011
Stolte, E. H., Kemenade, B. M. L. V. van, Savelkoul, H. F. J., & Flik, G. (2006). Evolution of glucocorticoid receptors with different glucocorticoid sensitivity. Journal of Endocrinology, 190(1), 17–28. https://doi.org/10.1677/joe.1.06703
Suzuki, G., Sato, K., Isobe, T., Takigami, H., Brouwer, A., & Nakayama, K. (2015). Detection of glucocorticoid receptor agonists in effluents from sewage treatment plants in Japan. Science of The Total Environment, 527–528, 328–334. https://doi.org/10.1016/j.scitotenv.2015.05.008
Watanabe, Y., Grommen, S. V. H., & De Groef, B. (2016). Corticotropin-releasing hormone: Mediator of vertebrate life stage transitions? General and Comparative Endocrinology, 228, 60–68. https://doi.org/10.1016/j.ygcen.2016.02.012
Weikum, E. R., Knuesel, M. T., Ortlund, E. A., & Yamamoto, K. R. (2017). Glucocorticoid receptor control of transcription: Precision and plasticity via allostery. Nature Reviews Molecular Cell Biology, 18(3), 159–174. https://doi.org/10.1038/nrm.2016.152